# Esrrb (estrogen related receptor, beta)

Organism: Mus musculus
Source: TRRUST v2
Content: regulatory links found by sentence-based text mining and checked by hand

Activated targets (1):
- Nr0b1 (nuclear receptor subfamily 0, group B, member 1): PMID 23508100

Targets, direction not stated (2):
- Nanog (Nanog homeobox): PMID 18662995
- Usp17le (ubiquitin specific peptidase 17-like E): PMID 24207026
